Candidate Homo sapiens genes, from OCR of the figure and alias matching: EOMES, TBX5, GATA4

Caption: Factors emanating from endoderm induce mesoderm layer formation. Gata4 in endoderm controls a non-cell-autonomous pathway for cardiac myogenesis. Other transcription factors and signalling molecules induce Gata4 in endoderm, which in turn induces secreted molecules that promote cardiac differentiation of the underlying cardiac progenitors to cardiomyocytes. This model did not exclude a direct function of Gata4 in the mesoderm itself to promote cardiac differentiation as depicted by the question mark (?). Abbreviations: Eomes, Eomesodermin; Bra, Brachyury; Mesp, Mesoderm Posterior; Nkx, Nkx gene; Tbx, Tbx gene; Gata4, Gata4 gene.
Paper: Towards Understanding the Gene-Specific Roles of GATA Factors in Heart Development: Does GATA4 Lead the Way?. Boni A. Afouda. Int J Mol Sci. 2022 May;23(9):5255. PMC9099915, F2
Pathway figure: Towards Understanding the Gene-Specific Roles of GATA Factors in Heart Development: Does GATA4 Lead the Way?
